# FASLG
Organism: Homo sapiens
Protein name: Tumor necrosis factor ligand superfamily member 6

Receptors in cell-cell communication lists:
1. FAS (Tumor necrosis factor receptor superfamily member 6): listed by Baccin 2019 (via LIANA), CellCall (via LIANA), CellChatDB (via LIANA), CellChatDB v2, CellPhoneDB (via LIANA), CellPhoneDB v5, CellTalkDB, Cellinker (via LIANA), ConnectomeDB2025, Guide to Pharmacology (via LIANA), HPMR (via LIANA), ICELLNET (via LIANA), ICELLNET v2, Kirouac 2010 (via LIANA), LIANA consensus, LRdb, NicheNet v1, NicheNet v2, OmniPath ligrecextra, Pavlicev 2017, Qiao 2014, Ramilowski 2015, connectomeDB2020, iTALK; FASLG signalling; secreted signaling; KEGG: hsa04060; Signaling by Tumor necrosis factor; ligand-receptor; Cytokine: TNF; plasma membrane; secreted ligand; literature supported; stimulation; PMID 11239407, 9126929, 9228058, 12887920, 25241761, 21803845, 15659383, 9039262, 1713127, 12753742, 14965271, 7505205, 24025841, 15725726, 8521815, 17145710, 1375228
2. TNFRSF6B (Tumor necrosis factor receptor superfamily member 6B): listed by CellPhoneDB v5, CellTalkDB, Cellinker (via LIANA), HPMR (via LIANA), ICELLNET (via LIANA), ICELLNET v2, LIANA consensus, LRdb, NicheNet v1, NicheNet v2, OmniPath ligrecextra, Pavlicev 2017, Qiao 2014, Ramilowski 2015, connectomeDB2020, iTALK; Signaling by Tumor necrosis factor; ligand-receptor; Cytokine: TNF; plasma membrane; secreted ligand; literature supported; stimulation; PMID 11239407, 14697332, 10318773, 11994433, 9872321, 27806260, 21300286
3. TNFRSF1A (Tumor necrosis factor receptor superfamily member 1A): listed by CellPhoneDB (via LIANA), CellTalkDB, LIANA consensus, LRdb, NicheNet v1, OmniPath ligrecextra, Qiao 2014, Ramilowski 2015, iTALK; putative; predicted; stimulation; PMID 32196115, 32103204
4. TNFRSF10B (Tumor necrosis factor receptor superfamily member 10B): listed by CellPhoneDB (via LIANA), CellTalkDB, LIANA consensus, NicheNet v1, Qiao 2014; predicted; PMID 32103204
5. PTPN12 (Tyrosine-protein phosphatase non-receptor type 12): listed by Qiao 2014
6. TNFRSF10A (Tumor necrosis factor receptor superfamily member 10A): listed by NicheNet v1; predicted